Naproxen
organism not stated, Comparative Toxicogenomics Database, MeSH D009288

Naproxen results in decreased activity of protein:
- GSK3B (PMID 23784744)
- PTGS1 (PMID 15198071)
- PTGS2 (PMID 14510637)

Interactions in context:
- Amiodarone affects the reaction [CYP2C9 protein polymorphism results in decreased methylation of Naproxen] (PMID 16815961)
- Benzbromarone affects the reaction [CYP2C9 protein polymorphism results in decreased methylation of Naproxen] (PMID 16815961)
- Benzbromarone analog affects the reaction [CYP2C9 protein polymorphism results in decreased methylation of Naproxen] (PMID 16815961)
- CYP2C9 protein alternative form results in decreased methylation of Naproxen (PMID 16815961)
- desethylamiodarone inhibits the reaction [CYP2C9 protein polymorphism results in decreased methylation of Naproxen] (PMID 16815961)
- genapol X 080 analog promotes the reaction [Naproxen results in decreased activity of PTGS2 protein] (PMID 14510637)
